Organism: Bacillus subtilis 168
Source: SubtiWiki

Genes in order:
1. yndD (BSU_17750): part of the YndD-YndE-YndF germinant receptor
2. yndE (BSU_17760): part of the YndD-YndE-YndF germinant receptor
3. yndF (BSU_17770): part of the YndD-YndE-YndF germinant receptor

Sigma factor: sigG

Operon: yndD to yndF operon
